O-phospho-L-seryl-tRNA(Sec):L-selenocysteinyl-tRNA synthase
Rhea reaction RHEA:25041

Enzyme classification: EC 2.9.1.2, O-phospho-L-seryl-tRNA(Sec):L-selenocysteinyl-tRNA synthase
Equation: O-phospho-L-seryl-tRNA(Sec) + selenophosphate + H2O = L-selenocysteinyl-tRNA(Sec) + 2 phosphate
Participants:
- O-phospho-L-seryl-tRNA(Sec): GENERIC:9947; reactive part 3'-(O-phosphonato-L-seryl)adenylyl group (CHEBI:78551)
- selenophosphate: CHEBI:16144; formula O3PSe, charge -3; SMILES [O-]P([O-])([O-])=[Se]
- H2O [water]: CHEBI:15377; formula H2O, charge 0; SMILES O
- L-selenocysteinyl-tRNA(Sec): GENERIC:9743; reactive part 3'-(L-selenocysteinyl)adenylyl group (CHEBI:78573)
- 2 x phosphate [hydrogenphosphate]: CHEBI:43474; formula HO4P, charge -2; SMILES O=P([O-])([O-])O
Reaction SMILES (left to right): *P(=O)([O-])OC[C@H]1O[C@@H](N2C=NC3=C2N=CN=C3N)[C@H](O)[C@@H]1OC(=O)[C@@H]([NH3+])COP(=O)([O-])[O-].[O-]P([O-])([O-])=[Se].[H]O[H]>>*P(=O)([O-])OC[C@H]1O[C@@H](N2C=NC3=C2N=CN=C3N)[C@H](O)[C@@H]1OC(=O)[C@@H](N)C[SeH].O=P([O-])([O-])O.O=P([O-])([O-])O
Status: approved, chemically balanced.
Gene Ontology function: GO:0098621 O-phosphoseryl-tRNA(Sec) selenium transferase activity
Cross-references: MetaCyc RXN-10039; KEGG R08224

Enzymes curated in Swiss-Prot (12 proteins, 12 organisms):
- Homo sapiens (Human): SEPSECS, O-phosphoseryl-tRNA(Sec) selenium transferase (Q9HD40; experimental; PMID:17142313)
- Leishmania donovani: SepSecS, O-phosphoseryl-tRNA(Sec) selenium transferase (A0A3S7WQS5; experimental; PMID:26586914)
- Methanococcus maripaludis (strain DSM 14266 / JCM 13030 / NBRC 101832 / S2 / LL): spcS, O-phosphoseryl-tRNA(Sec) selenium transferase (Q6LZM9; experimental; PMID:17142313)
- Caenorhabditis briggsae: secs-1, O-phosphoseryl-tRNA(Sec) selenium transferase (Q61JN8; by similarity)
- Caenorhabditis elegans: secs-1, O-phosphoseryl-tRNA(Sec) selenium transferase (Q18953; by similarity)
- Danio rerio (Zebrafish) (Brachydanio rerio): sepsecs, O-phosphoseryl-tRNA(Sec) selenium transferase (Q803A7; by similarity)
- Dictyostelium discoideum (Social amoeba): sepsecs, O-phosphoseryl-tRNA(Sec) selenium transferase (Q54VQ6; by similarity)
- Methanocaldococcus jannaschii (strain ATCC 43067 / DSM 2661 / JAL-1 / JCM 10045 / NBRC 100440) (Methanococcus jannaschii): spcS, O-phosphoseryl-tRNA(Sec) selenium transferase (Q58027; by similarity)
- Methanopyrus kandleri (strain AV19 / DSM 6324 / JCM 9639 / NBRC 100938): spcS, O-phosphoseryl-tRNA(Sec) selenium transferase (Q8TXK0; by similarity)
- Mus musculus (Mouse): Sepsecs, O-phosphoseryl-tRNA(Sec) selenium transferase (Q6P6M7; curator inference; PMID:17194211)
- Pongo abelii (Sumatran orangutan) (Pongo pygmaeus abelii): SEPSECS, O-phosphoseryl-tRNA(Sec) selenium transferase (Q5RAK7; by similarity)
- Xenopus tropicalis (Western clawed frog) (Silurana tropicalis): sepsecs, O-phosphoseryl-tRNA(Sec) selenium transferase (Q28EN2; by similarity)

Literature: PMID:19608919, PMID:17142313
